# an inositol-1-phosphophytoceramide

SwissLipids class SLM:000782266.
Parent class: Ceramide phosphoinositol
Formula: C11H19NO12PR2
SMILES: [C@@H]([C@H](O)[C@H](O)*)(COP(O[C@H]1[C@@H]([C@H]([C@@H]([C@H]([C@H]1O)O)O)O)O)(=O)[O-])NC(=O)*
ChEBI: CHEBI:139053
Lipid structures in the class: 1